MNXR147975: 3 hydroxyacyl CoA dehydratase 3 hydroxybutanoyl CoA

Reaction: (2E)-butenoyl-CoA + H2O = S 3 Hydroxybutyryl CoA
Not balanced or not checked.
Compounds:
- (2E)-butenoyl-CoA (MNXM1363936; chebi:57332), C25H36N7O17P3S, charge -4, SMILES C/C=C/C(=O)SCCNC(=O)CCNC(=O)[C@H](O)C(C)(C)COP(=O)([O-])OP(=O)([O-])OC[C@H]1O[C@@H](N2C=NC3=C2N=CN=C3N)[C@H](O)[C@@H]1OP(=O)([O-])[O-]
- H2O (WATER; mnx:WATER), H2O, charge 0, SMILES [H]O[H]
- S 3 Hydroxybutyryl CoA (MNXM726352; biggM:3hbycoa)
EC numbers: 4.2.1.150 (short-chain-enoyl-CoA hydratase); 4.2.1.17 (enoyl-CoA hydratase); 4.2.1.55 (3-hydroxybutyryl-CoA dehydratase)

The same reaction in each source database:
- BiGG ECOAH1_1 (3 hydroxyacyl CoA dehydratase 3 hydroxybutanoyl CoA): Crotonoyl-CoA + H2O H2O = S  3 Hydroxybutyryl CoA C25H38N7O18P3S
